Pathway: gluconeogenesis
Organism: Dechloromonas aromatica (strain RCB)

Class: Carbohydrate biosynthesis

Member: Fructose-1,6-bisphosphatase class 1 1, gene fbp1 (Daro_3589), UniProt Q47A13, EC 3.1.3.11
  beta-D-fructose 1,6-bisphosphate + H2O = beta-D-fructose 6-phosphate + phosphate [RHEA:11064]
  Cofactors: Mg(2+)
  Location: Cytoplasm
  Evidence for the pathway: by sequence model
Member: Fructose-1,6-bisphosphatase class 1 2, gene fbp2 (Daro_3628), UniProt Q479X4, EC 3.1.3.11
  beta-D-fructose 1,6-bisphosphate + H2O = beta-D-fructose 6-phosphate + phosphate [RHEA:11064]
  Cofactors: Mg(2+)
  Location: Cytoplasm
  Evidence for the pathway: by sequence model
Member: Glucose-6-phosphate isomerase, gene pgi (Daro_0581), UniProt Q47IJ3, EC 5.3.1.9
  alpha-D-glucose 6-phosphate = beta-D-fructose 6-phosphate [RHEA:11816]
  Location: Cytoplasm
  Evidence for the pathway: by sequence model
Member: Triosephosphate isomerase, gene tpiA (Daro_0947), UniProt Q47HH8, EC 5.3.1.1
  D-glyceraldehyde 3-phosphate = dihydroxyacetone phosphate [RHEA:18585]
  Location: Cytoplasm
  Function: Involved in the gluconeogenesis. Catalyzes stereospecifically the conversion of dihydroxyacetone phosphate (DHAP) to D-glyceraldehyde-3-phosphate (G3P).
  Evidence for the pathway: by sequence model
